Olfr600 (MGI:MGI:3030434)
Organism: Mus musculus
Type: Gene Ontology causal activity model

Annotated activities:
- Or52ad1 acts causally upstream of or within sensory perception of smell [sequence alignment: PMID 14611657]
- Or52ad1 acts causally upstream of or within G protein-coupled receptor signaling pathway [sequence alignment: PMID 14611657]
- Or52ad1 has olfactory receptor activity [sequence alignment: PMID 14611657]
Other statements:
- Or52ad1 (located in membrane) [sequence alignment: PMID 14611657]